Cct8: innate immunity interactions
Curated in InnateDB. Organism: Mus musculus.

- Eed interacts with Cct8 (physical association). coimmunoprecipitation, stem cell, embryo, PMID 24457600; affinity chromatography technology, PMID 24457600